MTF2: pathway-derived functional interactions
Reactome functional interaction network. Organism: Homo sapiens.

MTF2 is acted on by [expression control] CTCF, FOXA1, FOXA2, HDAC2, RAD21, TAF1.
MTF2 is functionally linked, without direction, to [same complex, shared input] H3-3A, H3C1, H3C15, H4C1.
MTF2 is functionally linked, without direction, to [same complex] EED, EZH2, JARID2, RBBP4, RBBP7, SUZ12.